MNXR187109: reaction in the MetaNetX namespace

Reaction: adenosine 3',5'-bisphosphate (MNXM1103458) = CoA (MNXM727276) + Myosin light chain (MNXM96087)
Not balanced or not checked.
Compounds:
- adenosine 3',5'-bisphosphate (MNXM1103458; chebi:58343), C10H11N5O10P2, charge -4, SMILES NC1=NC=NC2=C1N=CN2[C@@H]1O[C@H](COP(=O)([O-])[O-])[C@@H](OP(=O)([O-])[O-])[C@H]1O
- CoA (MNXM727276; chebi:57287), C21H32N7O16P3S, charge -4, SMILES CC(C)(COP(=O)([O-])OP(=O)([O-])OC[C@H]1O[C@@H](N2C=NC3=C2N=CN=C3N)[C@H](O)[C@@H]1OP(=O)([O-])[O-])[C@@H](O)C(=O)NCCC(=O)NCCS
- Myosin light chain (MNXM96087; keggC:C01003), C4H6N2O3*2, charge 0, SMILES [*]NC(=O)[C@H](CO)NC([*])=O

The same reaction in each source database:
- ModelSEED rxn46845: CoA + Myosin light chain = Adenosine 3-5-bisphosphate + H+
